Organism: Pan paniscus (Pygmy chimpanzee) (Bonobo)

Member: Cytidine monophosphate-N-acetylneuraminic acid hydroxylase, gene CMAH, UniProt Q8MJD0, EC 1.14.18.2
  CMP-N-acetyl-beta-neuraminate + 2 Fe(II)-[cytochrome b5] + O2 + 2 H(+) = CMP-N-glycoloyl-beta-neuraminate + 2 Fe(III)-[cytochrome b5] + H2O [RHEA:16145]
  Cofactors: [2Fe-2S] cluster
  Location: Cytoplasm
  Function: Sialic acids are components of carbohydrate chains of glycoconjugates and are involved in cell-cell recognition and cell-pathogen interactions. Catalyzes the conversion of CMP-N-acetylneuraminic acid (CMP-Neu5Ac) into its hydroxylated derivative CMP-N-glycolylneuraminic acid (CMP-Neu5Gc), a sialic acid abundantly expressed at the surface of many cells.

Pathway: N-acetylneuraminate metabolism (amino-sugar metabolism) in Pan paniscus (Pygmy chimpanzee) (Bonobo).
